USP14
Type: protein
Organism: Homo sapiens
Identifier: P54578
Protein name: Ubiquitin carboxyl-terminal hydrolase 14

Curated causal relations that act on it:
- AKT (protein family: AKT1, AKT2, AKT3) up-regulates the activity of USP14 by phosphorylation at Ser432 (THQGRSSsSGHYVSW).
  Evidence (PMID 26523394; Homo sapiens, HEK-293 cell): Phosphorylation and activation of ubiquitin-specific protease-14 by Akt regulates the ubiquitin-proteasome system These results suggested S432 as a major and S143 as a minor phosphorylation site of Akt.
- AKT1 (RAC-alpha serine/threonine-protein kinase) up-regulates the activity of USP14 by phosphorylation at Ser432 (THQGRSSsSGHYVSW).
  Evidence (PMID 26523394; Homo sapiens): Phosphorylation and activation of ubiquitin-specific protease-14 by Akt regulates the ubiquitin-proteasome system These results suggested S432 as a major and S143 as a minor phosphorylation site of Akt.